Reaction: alpha-Methyl-D-glucopyranoside + beta-Cyclodextrin <-> Methanol + Maltodextrin (SABIO-RK)
MetaNetX Reaction: MNXR132185

Thermoanaerobacterium thermosulfurigenes: cyclomaltodextrin glucanotransferase (EC 2.4.1.19), amyA (P26827). Source: Thermoanaerobacterium thermosulfurigenes cyclodextrin glycosyltransferase (PMID 12492486).
  alpha-Methyl-D-glucopyranoside + beta-Cyclodextrin => Methanol + Maltodextrin; rate law Ternary Complex Mechanism; recombinant; pH 6, 60 °C; kcat 509 ± 44 s^-1, concentration(alpha-Methyl-D-glucopyranoside) 0 to 0.2 M, Km(alpha-Methyl-D-glucopyranoside) 0.083 ± 0.014 M, concentration(unknown compound) 5e-05 to 0.0002 mg/ml, Km(alpha-Methyl-D-glucopyranoside) 0.042 ± 0.011 M, concentration(beta-Cyclodextrin) 0 to 0.002 M, Km(beta-Cyclodextrin) 0.0005 ± 0.0001 M, Km(beta-Cyclodextrin) 0.001 ± 0.0001 M